Relations of Homo sapiens HBM in Comparative Toxicogenomics Database, through Pathway Commons
Gene-to-gene relations here were derived automatically, often by joining two papers through a shared chemical. They need not mean that one gene acts on the other.

HBM has its state changed by CYP2D6 [PMID 21402134, 37329354]; CYP2E1 [PMID 15051535, 37329354]; CYP3A4 [PMID 21402134, 37329354]; CYP3A5 [PMID 21402134, 37329354]; MPO [PMID 1666626, 37329354].
HBM is affected by 2,2',4,4'-Tetrabromodiphenyl ether [PMID 31675489]; 2,4,6-tribromophenol [PMID 31675489]; 2,4-dibromophenyl 2,4,6-tribromophenyl ether [PMID 31675489]; 3,3',5,5'-tetrabromobisphenol A [PMID 31675489]; benzo[a]pyrene [PMID 27901495]; bisphenol A [PMID 31675489]; decabromodiphenyl ether [PMID 31675489]; hydroquinone [PMID 37329354]; paracetamol [PMID 22230336]; valproic acid [PMID 29154799].
HBM is in a complex with GATA2.